Organism: Homo sapiens

Complexes listed under this subunit:
1. [this subunit] x2 [PDB; PDB:9qyh, PDB:5ail, PDB:9qyg]

Subunit: PARP9